Kinetic measurements of one enzymatic reaction
Escherichia coli: UDP-glucuronic acid dehydrogenase (UDP-4-keto-hexauronic acid decarboxylating) (EC 1.1.1.305), arnA (P77398). Source: Crystal structure of Escherichia coli ArnA (PmrI) decarboxylase domain. A key enzyme for lipid A modification with 4-amino-4-deoxy-L-arabinose and polymyxin resistance (PMID 15491143).
  forward direction; recombinant; pH 8, 37 °C; concentration(UDPglucuronate) 0.001 M, concentration(unknown compound) 2e-07 M, Km(NAD+) 0.00076 ± 9e-05 M, concentration(NAD+) 0.000125 to 0.004 M
  forward direction; recombinant; pH 8, 37 °C; concentration(unknown compound) 2e-07 M, Km(NAD+) 0.00057 ± 9e-05 M, concentration(UDPglucuronate) 0.001 M, concentration(NAD+) 0.000125 to 0.004 M
  forward direction; recombinant; pH 8, 37 °C; Km(UDPglucuronate) 8.6e-05 ± 6e-06 M, concentration(NAD+) 0.004 M, concentration(UDPglucuronate) 3.1e-05 to 0.001 M, concentration(unknown compound) 2e-07 M
  forward direction; recombinant; pH 8, 37 °C; concentration(UDPglucuronate) 3.1e-05 to 0.001 M, Km(UDPglucuronate) 5.4e-05 ± 3e-06 M, concentration(unknown compound) 2e-07 M, concentration(NAD+) 0.004 M
Escherichia coli: UDP-glucuronic acid dehydrogenase (UDP-4-keto-hexauronic acid decarboxylating) (EC 1.1.1.305), arnA (P77398). Source: Structure and function of both domains of ArnA, a dual function decarboxylase and a formyltransferase, involved in 4-amino-4-deoxy-L-arabinose biosynthesis (PMID 15809294).
  forward direction; recombinant; pH 7.5, 30 °C; Km(UDPglucuronate) 0.0007 M, concentration(NAD+) 0.008 M, concentration(unknown compound) 5e-07 M, Vmax 1.083e-07 M s^-1
  forward direction
  forward direction; recombinant; pH 7.5, 30 °C; concentration(unknown compound) 5e-07 M, Km(NAD+) 0.0013 M, Vmax 1.133e-07 M s^-1, concentration(UDPglucuronate) 0.0045 M

Reaction: NAD+ + UDPglucuronate <-> NADH + H+ + CO2 + UDP-beta-L-threo-pentapyranos-4-ulose (SABIO-RK)